CTP biosynthesis via de novo pathway in Staphylococcus epidermidis (strain ATCC 12228 / FDA PCI 1200)

Class: Pyrimidine metabolism

Sub-pathway: UDP from UMP (UMPK route)
Step 1 of 1: Uridylate kinase, gene pyrH (SE_0934), UniProt Q8CSU1, EC 2.7.4.22
  UMP + ATP = UDP + ADP [RHEA:24400]
  Regulation: Allosterically activated by GTP. Inhibited by UTP.
  Location: Cytoplasm
  Function: Catalyzes the reversible phosphorylation of UMP to UDP.
  Evidence for the pathway: by sequence model

Sub-pathway: CTP from UDP
Step 2 of 2: CTP synthase, gene pyrG (SE_1725), UniProt Q8CNI2, EC 6.3.4.2
  UTP + L-glutamine + ATP + H2O = CTP + L-glutamate + ADP + phosphate + 2 H(+) [RHEA:26426]
  L-glutamine + H2O = L-glutamate + NH4(+) [RHEA:15889]
  UTP + NH4(+) + ATP = CTP + ADP + phosphate + 2 H(+) [RHEA:16597]
  Regulation: Allosterically activated by GTP, when glutamine is the substrate; GTP has no effect on the reaction when ammonia is the substrate. The allosteric effector GTP functions by stabilizing the protein conformation that binds the tetrahedral intermediate(s) formed during glutamine hydrolysis. Inhibited by the product CTP, via allosteric rather than competitive inhibition.
  Evidence for the pathway: by sequence model
